EC 4.2.1.11: phosphopyruvate hydratase (BRENDA) (part 6 of 7)
Reaction: 2-phospho-D-glycerate = phosphoenolpyruvate + H2O

Gan, W.; Zhao, G.; Xu, H.; Wu, W.; Du, W.; Huang, J.; Yu, X.; Hu, X. Reverse vaccinology approach identify an Echinococcus granulosus tegumental membrane protein enolase as vaccine candidate (2010), Parasitol. Res., 106, 873-882.
Organisms: Echinococcus granulosus
Protein: isolated from sheep in Qinghai province of China
Localisation: membrane
Source tissue: integument
Subunits: x * 45000-66200, recombinant solubilized enzyme, SDS-PAGE; the protein contains a potential nuclear localization sequence aa190-199 and several linear B cell epitopes and CTL T cell epitopes, of which the outside epitope aa49-57 and inside epitope aa228-236 are facultative T cell and B cell epitope, and the linear B cell epitope aa206-213 contains the active center site Glu210, suggesting the putative protein is a potential membrane with strong immunogenicity
Cloning: clone Eg_PSGRS_13B09, cloning from cDNA library, DNA and amino acid sequence determination and analysis, expression in Escherichia coli strain BL21(DE3) in inclusion bodies
Renaturation: solubilization of the recombinant enzyme from Escherichia coli inclusion bodies by 6 M urea
Application: medicine (the tegumental membrane protein enolase is a vaccine candidate)
Names used: enolase

Yang, J.; Qiu, C.; Xia, Y.; Yao, L.; Fu, Z.; Yuan, C.; Feng, X.; Lin, J. Molecular cloning and functional characterization of Schistosoma japonicum enolase which is highly expressed at the schistosomulum stage (2010), Parasitol. Res., 107, 667-677.
Organisms: Schistosoma japonicum
Protein: Q5DDV5 (Anhui isolate, Chinese mainland strain, propagated in BALB/c mice)
Natural substrates and products: 2-phospho-D-glycerate <=> phosphoenolpyruvate + H2O
Metals and ions: Mg2+ (activates)
KM: kinetic analysis, forward and reverse reaction, overview
Specific activity: 15.87 µmol/min/mg (purified recombinant enzyme, substrate phosphoenolpyruvate, pH 7.4, 20°C); 35.81 µmol/min/mg (purified recombinant enzyme, substrate 2-phospho-D-glycerate, pH 7.4, 20°C)
Function: metabolism (enolase is a key enzyme in the glycolytic pathway); the recombinant enolase is recognized by rabbit sera directed against an antigen preparation from adult worms. 24.28% reduction in the liver egg count and a reduction of 21.45% in the fecal egg count occur in BALB/c mice vaccinated with recombinant SjENO compared with control mice; physiological function (recombinant SjENO binds to human plasminogen as its receptor)
Source tissue: the enolase gene is highly expressed at 18-28 days of the life cycle, RT-PCR expression analysis
Subunits: x * 50000, recombinant His-tagged enolase, SDS-PAGE
Molecular weight: 50000 Da (x * 50000, recombinant His-tagged enolase, SDS-PAGE)
pH optimum: 6.5-7
Temperature optimum: 20 °C (assay at)
Cloning: DNA and amino acid sequence determination and analysis, phylogenetic analysis, expression of His-tagged enzyme in Escherichia coli
Purification: recombinant soluble His-tagged enzyme from Escherichia coli by nickel affinity chromatography
Application: medicine (the recombinant enzyme protein is a useful antigen in vaccination against adult worms)
Names used: enolase; SjENO

Rode, C.; Gallien, S.; Heintz, D.; Van Dorsselaer, A.; Braun, H.P.; Winkelmann, T. Enolases: storage compounds in seeds? Evidence from a proteomic comparison of zygotic and somatic embryos of Cyclamen persicum Mill (2011), Plant Mol. Biol., 75, 305-319.
Organisms: Cyclamen persicum
Protein: enolase 1 and 2
Function: proteomic analysis, peptide mapping, 2D isoelectric focusing, overview; physiological function (main physiological role of enolase is the reversible conversion of 2-phospho-D-glycerate and to phosphoenolpyruvate within the glycolytic pathway. Enolases play an important role in Cyclamen embryogenesis, overview)
Localisation: chloroplast (isozyme enolase 1); cytosol (isozyme enolase 2)

Pietkiewicz, J.; Bronowicka-Szyde?ko, A.; Dzierzba, K.; Danielewicz, R.; Gamian, A. Glycation of the muscle-specific enolase by reactive carbonyls: effect of temperature and the protection role of carnosine, pyridoxamine and phosphatidylserine (2011), Protein J., 30, 149-158.
Organisms: Homo sapiens, Sus scrofa
Inhibitors (-): 4-hydroxy-2-nonenal [Homo sapiens, Sus scrofa]; acrolein [Homo sapiens, Sus scrofa]; methylglyoxal [Homo sapiens, Sus scrofa]; the muscle-specific enolase is used as a model enzyme for inhibition analysis by acrolein, 4-hydroxy-2-nonenal, and trans-2-nonenal, incubation for 1-24 h at 25°C, 37°C, and 45°C, overview. The compounds show inhibition effectivity in the following descending order: inhibition degree of enolase activity occurred in following order: 4-hydroxy-2-nonenal, acrolein, methylglyoxal, trans-2-nonenal, overview [Homo sapiens, Sus scrofa]; trans-2-nonenal [Homo sapiens, Sus scrofa]
Function: the human muscle-specific enolase is less susceptible to inactivation by reactive aldehydes than the pig enzyme [Homo sapiens, Sus scrofa]
Source tissue: skeletal muscle (muscle-specific enolase) [Homo sapiens, Sus scrofa]
pH optimum: 6.8 (assay at) [Homo sapiens, Sus scrofa]
Temperature optimum: 22 °C (assay at room temperature) [Homo sapiens, Sus scrofa]
Purification: native enzyme from muscle by ammonium sulfate fractionation and ion exchange chromatography [Homo sapiens, Sus scrofa]
Names used: beta-enolase [Homo sapiens, Sus scrofa]; enolase [Homo sapiens, Sus scrofa]

Peak, M.; Peak, J.; Stevens, F.; Blamey, J.; Mai, X.; Zhou, Z.; Adams, M. The hyperthermophilic glycolytic enzyme enolase in the archaeon, Pyrococcus furiousus. Comparison with mesophilic enolases (1994), Arch. Biochem. Biophys., 313, 280-286.
Organisms: Pyrococcus furiosus
Protein: Q9UWJ5
Natural substrates and products: 2-phospho-D-glycerate -> phosphoenolpyruvate + H2O (the enzyme probably functions in sugar fermentation pathway)
Substrates and products: 2-phospho-D-glycerate -> phosphoenolpyruvate + H2O
Metals and ions: Mg2+ (metal ion required, equally active in presence of Mg2+ and Mn2+, 1 mM); Mn2+ (metal ion required, equally active in presence of Mg2+ and Mn2+, 1 mM)
Inhibitors (-): citrate (competitive); EDTA (1 mM)
Ki: 0.13 mM for citrate (pH 8, 70°C)
KM: 0.4 mM for 2-phospho-D-glycerate (pH 8, 70°C)
Specific activity: 13.8 µmol/min/mg (pH 8, 70°C)
Function: physiological function (the enzyme probably functions in sugar fermentation pathway)
Localisation: cytoplasm
Subunits: homodimer (2 * 46000)
Molecular weight: 46000 Da (2 * 46000)
pH optimum: 8.1
Temperature optimum: 90 °C (above)
Temperature range: 40-90 °C (no activity at 25°C, activity increases from 40°C to 90°C, the highest assay temperature used)
Thermal stability: 88 °C (t1/2: 300 min); 100 °C (40 min, 50% inactivation. The half-life declines by a factor of about three in the presence of 700 mM KCl)
Names used: enolase

Labes, A.; Schoenheit, P. Sugar utilization in the hyperthermophilic, sulfate-reducing archaeon Archaeoglobus fulgidus strain 7324: starch degradation to acetate and CO2 via a modified Embden-Meyerhof pathway and acetyl-CoA synthetase (ADP-forming) (2001), Arch. Microbiol., 176, 329-338.
Organisms: Archaeoglobus fulgidus, Archaeoglobus fulgidus 7324
Natural substrates and products: 2-phospho-D-glycerate -> phosphoenolpyruvate + H2O (the enzyme is involved in the modified Embden-Meyerhof pathway) [Archaeoglobus fulgidus]
Substrates and products: 2-phospho-D-glycerate -> phosphoenolpyruvate + H2O [Archaeoglobus fulgidus]
KM: 2 mM for 2-phospho-D-glycerate (50°C, pH not specified in the publication) [Archaeoglobus fulgidus]
Specific activity: 0.79 µmol/min/mg (substrate: 2-phospho-D-glycerate, 50°C, pH not specified in the publication, enzyme from starch-grown cells) [Archaeoglobus fulgidus]
Function: physiological function (the enzyme is involved in the modified Embden-Meyerhof pathway) [Archaeoglobus fulgidus]
Source tissue: culture condition:starch-grown cell [Archaeoglobus fulgidus]
Temperature optimum: 50 °C (assay at) [Archaeoglobus fulgidus]

Knoop, F.; Martig, R.; Owens, M. Degradation of 2-phosphoglycerate by cytotoxin B of Clostridium difficile (1990), FEBS Lett., 267, 9-12.
Organisms: Clostridioides difficile, Clostridioides difficile MC201
Substrates and products: 2-phospho-D-glycerate -> phosphoenolpyruvate + H2O [Clostridioides difficile, Clostridioides difficile MC201]
Specific activity: 700 µmol/min/mg (pH 7.6, temperature not specified in the publication) [Clostridioides difficile]
Subunits: x * 163000, SDS-PAGE [Clostridioides difficile]
Molecular weight: 163000 Da (x * 163000, SDS-PAGE) [Clostridioides difficile]
Names used: cytotoxin B [Clostridioides difficile]

Yu, J.P.; Ladapo, J.; Whitman, W.B. Pathway of glycogen metabolism in Methanococcus maripaludis (1994), J. Bacteriol., 176, 325-332.
Organisms: Methanococcus maripaludis
Specific activity: 0.107 µmol/min/mg (pH 7.5, 37°C, activity in undialyzed cell extracts)
Function: physiological function (the enzyme is involved in glycogen catabolism)
Temperature optimum: 37 °C (assay at)

Jiang, W.; Han, X.; Wang, Q.; Li, X.; Yi, L.; Liu, Y.; Ding, C. Vibrio parahaemolyticus enolase is an adhesion-related factor that binds plasminogen and functions as a protective antigen (2014), Appl. Microbiol. Biotechnol., 98, 4937-4948.
Organisms: Vibrio parahaemolyticus, Vibrio parahaemolyticus ATCC 33847
Protein: W6ABG9 [Vibrio parahaemolyticus, Vibrio parahaemolyticus ATCC 33847]
Natural substrates and products: 2-phospho-D-glycerate -> phosphoenolpyruvate + H2O [Vibrio parahaemolyticus, Vibrio parahaemolyticus ATCC 33847]
Substrates and products: the enzyme binds to plasminogen [Vibrio parahaemolyticus, Vibrio parahaemolyticus ATCC 33847]
KM: 1.9 mM for 2-phospho-D-glycerate (in 100 mM HEPES buffer, pH 8.5, 7.7 mM KCl, 10 mM MgSO4, at 25°C) [Vibrio parahaemolyticus]
Localisation: cytoplasm [Vibrio parahaemolyticus]; extracellular [Vibrio parahaemolyticus]; outer membrane [Vibrio parahaemolyticus]
Subunits: x * 48000, calculated from amino acid sequence [Vibrio parahaemolyticus]; x * 52000, His6-tagged enzyme, SDS-PAGE [Vibrio parahaemolyticus]
Molecular weight: 48000 Da (x * 48000, calculated from amino acid sequence) [Vibrio parahaemolyticus]; 52000 Da (x * 52000, His6-tagged enzyme, SDS-PAGE) [Vibrio parahaemolyticus]
Cloning: expressed in Escherichia coli BL21 cells [Vibrio parahaemolyticus]
Purification: His-Bind column chromatography [Vibrio parahaemolyticus]
Names used: enolase [Vibrio parahaemolyticus]

Chauhan, D.S.; Chandra, S.; Gupta, A.; Singh, T.R. Molecular modelling, docking and interaction studies of human-plasmogen and salmonella enolase with enolase inhibitors (2012), Bioinformation, 8, 185-188.
Organisms: Salmonella enterica
Protein: serovar Typhi Ty2
Natural substrates and products: 2-phospho-D-glycerate -> phosphoenolpyruvate + H2O
Inhibitors (-): 3-aminoenolpyruvate phosphate; D-tartronate semialdehyde phosphate
Function: physiological function (the plasminogen-enolase association may play a critical role in the virulence of Salmonella Typhi by causing direct damage to the host cell extracellular matrix)
Names used: enolase

Raghunathan, K.; Harris, P.T.; Spurbeck, R.R.; Arvidson, C.G.; Arvidson, D.N. Crystal structure of an efficacious gonococcal adherence inhibitor: An enolase from Lactobacillus gasseri (2014), FEBS Lett., 588, 2212-2216.
Organisms: Lactobacillus gasseri
Protein: eno2 (Q042F4)
Natural substrates and products: 2-phospho-D-glycerate -> phosphoenolpyruvate + H2O
Metals and ions: Mg2+ (each monomer is binding a single Mg2+ cofactor)
Crystal structure: hanging drop vapor diffusion method, using 20% (w/v) PEG 550, 100 mM bicine pH 9.0, 100 mM sodium chloride
Cloning: expressed in Escherichia coli
Purification: nickel affinity column chromatography
Names used: enolase

Toledo, A.; Coleman, J.L.; Kuhlow, C.J.; Crowley, J.T.; Benach, J.L. The enolase of Borrelia burgdorferi is a plasminogen receptor released in outer membrane vesicles (2012), Infect. Immun., 80, 359-368.
Organisms: Borreliella burgdorferi, Borreliella burgdorferi B31
Natural substrates and products: 2-phospho-D-glycerate -> phosphoenolpyruvate + H2O [Borreliella burgdorferi, Borreliella burgdorferi B31]
Substrates and products: enolase binds plasminogen in a lysine-dependent manner but not through ionic interactions [Borreliella burgdorferi, Borreliella burgdorferi B31]
Localisation: the enzyme is not exposed on the cell surface [Borreliella burgdorferi]; vesicle (outer membrane vesicle) [Borreliella burgdorferi]
Subunits: x * 47000, calculated from amino acid sequence [Borreliella burgdorferi]
Molecular weight: 47000 Da (x * 47000, calculated from amino acid sequence) [Borreliella burgdorferi]
Cloning: expressed in Escherichia coli Rosetta (DE3) cells [Borreliella burgdorferi]
Purification: His-Trap column chromatography [Borreliella burgdorferi]
Names used: enolase [Borreliella burgdorferi]

Moreno-Vargas, L.M.; Carrillo-Ibarra, N.; Arzeta-Pino, L.; Benitez-Cardoza, C.G. Thermal unfolding of apo- and holo-enolase from Saccharomyces cerevisiae: different mechanisms, similar activation enthalpies (2011), Int. J. Biol. Macromol., 49, 871-878.
Organisms: Saccharomyces cerevisiae
Natural substrates and products: 2-phospho-D-glycerate -> phosphoenolpyruvate + H2O
Metals and ions: Mg2+ (physiological cofactor); Mn2+ (can also bind and activate the enzyme); Ca2+, Ba2+, Sr2+, Hg2+, Pb2+, and Be2+ are not capable of activating the enzyme; Zn2+ (can also bind and activate the enzyme)
Subunits: homodimer
Names used: 2-phosphoglycerate hydrolyase; enolase

Vastano, V.; Capri, U.; Candela, M.; Siciliano, R.A.; Russo, L.; Renda, M.; Sacco, M. Identification of binding sites of Lactobacillus plantarum enolase involved in the interaction with human plasminogen (2013), Microbiol. Res., 168, 65-72.
Organisms: Lactiplantibacillus plantarum, Lactiplantibacillus plantarum LM3
Natural substrates and products: 2-phospho-D-glycerate -> phosphoenolpyruvate + H2O [Lactiplantibacillus plantarum, Lactiplantibacillus plantarum LM3]
Substrates and products: the enzyme binds plasminogen [Lactiplantibacillus plantarum, Lactiplantibacillus plantarum LM3]
Variants: K255A (while the binding activity of the mutated protein is drastically reduced, the residual enzymatic activity is more than 50% of the wild type enzyme) [Lactiplantibacillus plantarum]; K259A K255A (while the binding activity of the mutated protein is drastically reduced, the residual enzymatic activity is more than 50% of the wild type enzyme) [Lactiplantibacillus plantarum]; K259A/K422A K255A (while the binding activity of the mutated protein is drastically reduced, the residual enzymatic activity is more than 50% of the wild type enzyme) [Lactiplantibacillus plantarum]; K422A K255A (while the binding activity of the mutated protein is drastically reduced, the residual enzymatic activity is more than 50% of the wild type enzyme) [Lactiplantibacillus plantarum]
Subunits: x * 48000, MALDI-TOF mass spectrometry [Lactiplantibacillus plantarum]
Molecular weight: 48000 Da (x * 48000, MALDI-TOF mass spectrometry) [Lactiplantibacillus plantarum]
pI: 4.6 (isoelectric focusing) [Lactiplantibacillus plantarum]
Cloning: expressed in Escherichia coli BL21 cells [Lactiplantibacillus plantarum]
Names used: EnoA1 [Lactiplantibacillus plantarum]; enolase [Lactiplantibacillus plantarum]

Castillo-Romero, A.; Davids, B.J.; Lauwaet, T.; Gillin, F.D. Importance of enolase in Giardia lamblia differentiation (2012), Mol. Biochem. Parasitol., 184, 122-125.
Organisms: Giardia intestinalis
Natural substrates and products: 2-phospho-D-glycerate <=> phosphoenolpyruvate + H2O
Metals and ions: Mg2+ (Mg2+ is the strongest enolase activating metal. Binding of two Mg2+ ions is essential)
Localisation: cell membrane; cytosol; flagellum (caudal flagellum)
Variants: D257K (the mutation has no effect on excystation); H389Q/R390S (the mutations significantly inhibit excystation)
Subunits: x * 48000, SDS-PAGE
Molecular weight: 48000 Da (x * 48000, SDS-PAGE)
Names used: 2-phosphoglycerate hydrolase; ENO; enolase

Liu, H.; Zeng, H.; Yao, Q.; Yuan, J.; Zhang, Y.; Qiu, D.; Yang, X.; Yang, H.; Liu, Z. Steinernema glaseri surface enolase: molecular cloning, biological characterization, and role in host immune suppression (2012), Mol. Biochem. Parasitol., 185, 89-98.
Organisms: Steinernema glaseri, Steinernema glaseri NC
Protein: enol (B8Q027) [Steinernema glaseri, Steinernema glaseri NC]
Natural substrates and products: 2-phospho-D-glycerate -> phosphoenolpyruvate + H2O [Steinernema glaseri, Steinernema glaseri NC]
Function: physiological function (the enzyme promotes infection by Xenorhabdus poinarii and Metarhizium anisopliae) [Steinernema glaseri]
Source tissue: cuticle [Steinernema glaseri]; hemolymph [Steinernema glaseri]
Subunits: x * 47000, SDS-PAGE [Steinernema glaseri]; x * 47200, calculated from amino acid sequence [Steinernema glaseri]
Molecular weight: 47000 Da (x * 47000, SDS-PAGE) [Steinernema glaseri]; 47200 Da (x * 47200, calculated from amino acid sequence) [Steinernema glaseri]
pI: 5.6 (calculated from amino acid sequence) [Steinernema glaseri]
Cloning: expressed in Escherichia coli BL21(DE3) cells [Steinernema glaseri]
Purification: GSTrap FF column chromatography and Superdex 200 gel filtration [Steinernema glaseri]
Names used: ENOL [Steinernema glaseri]; enolase [Steinernema glaseri]

Cayir, E.; Erdemir, A.; Ozkan, E.; Topuzogullari, M.; Bolat, Z.B.; Akat, A.; Turgut-Balik, D. Cloning of intron-removed enolase gene and expression, purification, kinetic characterization of the enzyme from Theileria annulata (2014), Mol. Biotechnol., 56, 689-696.
Organisms: Theileria annulata
Protein: E9NJD0
Natural substrates and products: 2-phospho-D-glycerate -> phosphoenolpyruvate + H2O
KM: 0.106 mM for 2-phospho-D-glycerate (1.5 mM MgCl2 in 50 mM Tris/HCl (pH 7.4), at 25°C)
kcat: 37 s-1 for 2-phospho-D-glycerate (1.5 mM MgCl2 in 50 mM Tris/HCl (pH 7.4), at 25°C)
kcat/KM: 350 mM-1 s-1 for 2-phospho-D-glycerate (1.5 mM MgCl2 in 50 mM Tris/HCl (pH 7.4), at 25°C)
Subunits: homodimer (2 * 48000, SDS-PAGE)
Molecular weight: 48000 Da (2 * 48000, SDS-PAGE); 93000 Da (gel filtration)
Cloning: expressed in Escherichia coli BL21(DE3) cells
Purification: Ni-NTA agarose column chromatography
Names used: enolase

Floden, A.M.; Watt, J.A.; Brissette, C.A. Borrelia burgdorferi enolase is a surface-exposed plasminogen binding protein (2011), PLoS ONE, 6, e27502.
Organisms: Borreliella burgdorferi, Borreliella burgdorferi B31-MI-16
Natural substrates and products: 2-phospho-D-glycerate -> phosphoenolpyruvate + H2O [Borreliella burgdorferi, Borreliella burgdorferi B31-MI-16]; plasminogen bound to recombinant enolase can be converted to active plasmin [Borreliella burgdorferi, Borreliella burgdorferi B31-MI-16]
Metals and ions: Mn2+ (required) [Borreliella burgdorferi]
Function: physiological function (enolase is a moonlighting cytoplasmic protein which also associates with the bacterial outer surface and facilitates binding to host plasminogen) [Borreliella burgdorferi]
Localisation: cytoplasm [Borreliella burgdorferi]; outer surface [Borreliella burgdorferi]
Subunits: x * 50000, SDS-PAGE [Borreliella burgdorferi]
Molecular weight: 50000 Da (x * 50000, SDS-PAGE) [Borreliella burgdorferi]
pI: 5.4 (calculated from amino acid sequence) [Borreliella burgdorferi]
Cloning: expressed in Escherichia coli Rosetta (DE3)pLysS cells [Borreliella burgdorferi]
Purification: MagneHis nickel-conjugated magnetic bead column chromatography, and gel filtration [Borreliella burgdorferi]
Names used: enolase [Borreliella burgdorferi]

Nogueira, S.V.; Backstedt, B.T.; Smith, A.A.; Qin, J.H.; Wunder, E.A.; Ko, A.; Pal, U. Leptospira interrogans enolase is secreted extracellularly and interacts with plasminogen (2013), PLoS ONE, 8, e78150.
Organisms: Leptospira interrogans, Leptospira interrogans 56601
Protein: serovar Lai [Leptospira interrogans, Leptospira interrogans 56601]
Natural substrates and products: 2-phospho-D-glycerate -> phosphoenolpyruvate + H2O [Leptospira interrogans, Leptospira interrogans 56601]
Function: physiological function (the enzyme plays a role in pathogen interaction with host molecules like plasminogen, which may contribute to the pathogenesis of leptospirosis) [Leptospira interrogans]
Localisation: extracellular [Leptospira interrogans]
Names used: enolase [Leptospira interrogans]

Lu, Q.; Lu, H.; Qi, J.; Lu, G.; Gao, G.F. An octamer of enolase from Streptococcus suis (2012), Protein Cell, 3, 769-780.
Organisms: Streptococcus suis
Protein: eno (K7N5M7) (serotype 2)
Natural substrates and products: 2-phospho-D-glycerate -> phosphoenolpyruvate + H2O
Localisation: cell surface
Subunits: homooctamer
Molecular weight: 370000 Da (sedimentation velocity analysis)
Crystal structure: hanging drop vapor diffusion method, using 0.1 M MES (pH 6.5) and 10% (w/v) PEG 20000
Cloning: expressed in Escherichia coli BL21(DE3) cells
Purification: nickel-affinity column chromatography and Superdex 200 gel filtration
Names used: enolase

Han, K.; Xu, L.; Yan, R.; Song, X.; Li, X. Molecular cloning, expression and characterization of enolase from adult Haemonchus contortus (2012), Res. Vet. Sci., 92, 259-265.
Organisms: Haemonchus contortus
Natural substrates and products: 2-phospho-D-glycerate -> phosphoenolpyruvate + H2O
Substrates and products: 3-phospho-D-erythronate -> ?
Localisation: extracellular
Subunits: x * 49000, SDS-PAGE; x * 47074, calculated from amino acid sequence
Molecular weight: 47074 Da (x * 47074, calculated from amino acid sequence); 49000 Da (x * 49000, SDS-PAGE)
pH optimum: 7
pH stability: 6-8 (remains stable between pH 6.0 and 8.0)
Cloning: expressed in Escherichia coli BL21(DE3) cells
Purification: Ni-NTA column chromatography
Names used: ENO; enolase

Yu, X.; Zheng, L.; Yang, J.; Lei, T.; Ji, Y. Characterization of essential enolase in Staphylococcus aureus (2011), World J. Microbiol. Biotechnol., 27, 897-905.
Organisms: Staphylococcus aureus, Staphylococcus aureus RN4220
Natural substrates and products: 2-phospho-D-glycerate -> phosphoenolpyruvate + H2O [Staphylococcus aureus, Staphylococcus aureus RN4220]
Function: malfunction (the down-regulation of enolase selectively increases the susceptibility to phosphomycin) [Staphylococcus aureus]; physiological function (enolase is essential for Staphylococcus aureus and involved in the process of bacterial autolysis) [Staphylococcus aureus]
Names used: enolase [Staphylococcus aureus]

Kornblatt, M.J.; Richard Albert, J.; Mattie, S.; Zakaib, J.; Dayanandan, S.; Hanic-Joyce, P.J.; Joyce, P.B. The Saccharomyces cerevisiae enolase-related regions encode proteins that are active enolases (2013), Yeast, 30, 55-69.
Organisms: Saccharomyces cerevisiae, Saccharomyces cerevisiae BY4743
Natural substrates and products: 2-phospho-D-glycerate -> phosphoenolpyruvate + H2O [Saccharomyces cerevisiae, Saccharomyces cerevisiae BY4743]
Metals and ions: Mg2+ (enolase is activated by low concentrations of Mg2+) [Saccharomyces cerevisiae]
Inhibitors (-): Mg2+ (inhibitory at higher concentrations) [Saccharomyces cerevisiae]
Ki: 0.327 mM for Mg2+ (isoform Err2p, in 50 mM imidazole, pH 7.1, 250 mM KCl, 1 mM Mg(OAc)2, 0.1 mM EDTA, temperature not specified in the publication) [Saccharomyces cerevisiae]; 0.695 mM for Mg2+ (isoform Err3p, in 50 mM imidazole, pH 7.1, 250 mM KCl, 1 mM Mg(OAc)2, 0.1 mM EDTA, temperature not specified in the publication) [Saccharomyces cerevisiae]; 2.1 mM for Mg2+ (isoform Eno1p, in 50 mM imidazole, pH 7.1, 250 mM KCl, 1 mM Mg(OAc)2, 0.1 mM EDTA, temperature not specified in the publication) [Saccharomyces cerevisiae]
KM: 0.03205 mM for 2-phospho-D-glycerate (isoform Eno1p, in 50 mM imidazole, pH 7.1, 250 mM KCl, 1 mM Mg(OAc)2, 0.1 mM EDTA, temperature not specified in the publication) [Saccharomyces cerevisiae]; 0.04482 mM for 2-phospho-D-glycerate (isoform Err2p, in 50 mM imidazole, pH 7.1, 250 mM KCl, 1 mM Mg(OAc)2, 0.1 mM EDTA, temperature not specified in the publication) [Saccharomyces cerevisiae]; 0.05856 mM for 2-phospho-D-glycerate (isoform Err3p, in 50 mM imidazole, pH 7.1, 250 mM KCl, 1 mM Mg(OAc)2, 0.1 mM EDTA, temperature not specified in the publication) [Saccharomyces cerevisiae]
kcat: 19.4 s-1 for 2-phospho-D-glycerate (isoform Err3p, in 50 mM imidazole, pH 7.1, 250 mM KCl, 1 mM Mg(OAc)2, 0.1 mM EDTA, temperature not specified in the publication) [Saccharomyces cerevisiae]; 19.7 s-1 for 2-phospho-D-glycerate (isoform Err2p, in 50 mM imidazole, pH 7.1, 250 mM KCl, 1 mM Mg(OAc)2, 0.1 mM EDTA, temperature not specified in the publication) [Saccharomyces cerevisiae]; 71.4 s-1 for 2-phospho-D-glycerate (isoform Eno1p, in 50 mM imidazole, pH 7.1, 250 mM KCl, 1 mM Mg(OAc)2, 0.1 mM EDTA, temperature not specified in the publication) [Saccharomyces cerevisiae]
Subunits: x * 46672, isoform Eno1p, calculated from amino acid sequence [Saccharomyces cerevisiae]; x * 46673, isoform Eno1p, electrospray ionization mass spectrometry [Saccharomyces cerevisiae]; x * 47181, isoform Err3p, calculated from amino acid sequence [Saccharomyces cerevisiae]; x * 47184, isoform Err3p, electrospray ionization mass spectrometry [Saccharomyces cerevisiae]; x * 47196, isoform Err2p, calculated from amino acid sequence [Saccharomyces cerevisiae]; x * 47198, isoform Err2p, electrospray ionization mass spectrometry [Saccharomyces cerevisiae]
Molecular weight: 46672 Da (x * 46672, isoform Eno1p, calculated from amino acid sequence) [Saccharomyces cerevisiae]; 46673 Da (x * 46673, isoform Eno1p, electrospray ionization mass spectrometry) [Saccharomyces cerevisiae]; 47181 Da (x * 47181, isoform Err3p, calculated from amino acid sequence) [Saccharomyces cerevisiae]; 47184 Da (x * 47184, isoform Err3p, electrospray ionization mass spectrometry) [Saccharomyces cerevisiae]; 47196 Da (x * 47196, isoform Err2p, calculated from amino acid sequence) [Saccharomyces cerevisiae]; 47198 Da (x * 47198, isoform Err2p, electrospray ionization mass spectrometry) [Saccharomyces cerevisiae]
Thermal stability: 55.5 °C (the melting temperature of isoform Eno1p, Err2, and Err3p are 55.5°C, 60.5°C, and 60°C, respectively) [Saccharomyces cerevisiae]
Cloning: expressed in Escherichia coli BL21(DE3) cells [Saccharomyces cerevisiae]
Purification: Q-Sepharose column chromatography [Saccharomyces cerevisiae]
Names used: Eno1p [Saccharomyces cerevisiae]; enolase [Saccharomyces cerevisiae]; Err2p [Saccharomyces cerevisiae]; Err3p [Saccharomyces cerevisiae]

Haferkamp, P. Biochemical studies of enzymes involved in glycolysis of the thermoacidophilic crenarchaeon Sulfolobus solfataricus (2011), PH. D. Thesis Universität Duisburg-Essen, 2011, 0000.
Organisms: Saccharolobus solfataricus, Saccharolobus solfataricus DSM 1617
Protein: eno (Q97ZJ3) [Saccharolobus solfataricus, Saccharolobus solfataricus DSM 1617]
Substrates and products: 2-phospho-D-glycerate <=> phosphoenolpyruvate + H2O [Saccharolobus solfataricus, Saccharolobus solfataricus DSM 1617]; phosphoenolpyruvate + H2O <=> 2-phospho-D-glycerate [Saccharolobus solfataricus, Saccharolobus solfataricus DSM 1617]
KM: 0.06 mM for 2-phospho-D-glycerate (65°C, pH not specified in the publication) [Saccharolobus solfataricus]; 0.18 mM for 2-phospho-D-glycerate (80°C, pH not specified in the publication) [Saccharolobus solfataricus]; 0.392 mM for phosphoenolpyruvate (80°C, pH not specified in the publication) [Saccharolobus solfataricus]; 0.538 mM for phosphoenolpyruvate (65°C, pH not specified in the publication) [Saccharolobus solfataricus]
kcat/KM: 58.44 mM-1 s-1 for phosphoenolpyruvate (65°C, pH not specified in the publication) [Saccharolobus solfataricus]; 91.88 mM-1 s-1 for phosphoenolpyruvate (70°C, pH not specified in the publication) [Saccharolobus solfataricus]; 110.8 mM-1 s-1 for phosphoenolpyruvate (80°C, pH not specified in the publication) [Saccharolobus solfataricus]; 831.5 mM-1 s-1 for 2-phospho-D-glycerate (80°C, pH not specified in the publication) [Saccharolobus solfataricus]; 909.5 mM-1 s-1 for 2-phospho-D-glycerate (70°C, pH not specified in the publication) [Saccharolobus solfataricus]; 941.9 mM-1 s-1 for 2-phospho-D-glycerate (88°C, pH not specified in the publication) [Saccharolobus solfataricus]
Subunits: x * 48000-52000, SDS-PAGE, x * 46700, calculated [Saccharolobus solfataricus]
Molecular weight: 46700 Da (x * 48000-52000, SDS-PAGE, x * 46700, calculated) [Saccharolobus solfataricus]
Cloning: expression in Escherichia coli [Saccharolobus solfataricus]
Names used: ENO [Saccharolobus solfataricus]; SSO0913 [Saccharolobus solfataricus]

Ruan, J.; Mouveaux, T.; Light, S.H.; Minasov, G.; Anderson, W.F.; Tomavo, S.; Ngo, H.M. The structure of bradyzoite-specific enolase from Toxoplasma gondii reveals insights into its dual cytoplasmic and nuclear functions (2015), Acta Crystallogr. Sect. D, 71, 417-426 .
Organisms: Toxoplasma gondii
Protein: ENO2 (Q9BPL7), ENO1 (Q9UAE6)
Function: physiological function (recombinant ENO1 specifically binds to a TTTTCT DNA motif present in the cyst matrix antigen 1 gene promoter); physiological function (recombinant ENO2 specifically binds to a TTTTCT DNA motif present in the cyst matrix antigen 1 gene promoter)
Localisation: nucleus
Source tissue: bradyzoite (expression in the latent bradyzoite cyst stage); tachyzoite (expression in the rapidly replicative tachyzoite stage)
Crystal structure: to 2.75 A resolution. Residue Glu164 in catalytic loop 2 may account for the comparatively lower activity of this isozyme
Names used: ENO1; Eno2

Sun, C.; Xu, B.; Liu, X.; Zhang, Z.; Su, Z. Crystal structure of enolase from Drosophila melanogaster (2017), Acta Crystallogr. Sect. F, 73, 228-234 .
Organisms: Drosophila melanogaster
Protein: Eno (P15007)
Crystal structure: to 2.0 A resolution, space group R32. Enzyme forms a homodimer with conserved residues in the dimer interface

Zhang, S.; Guo, A.; Zhu, X.; You, Y.; Hou, J.; Wang, Q.; Luo, X.; Cai, X. Identification and functional characterization of alpha-enolase from Taenia pisiformis metacestode (2015), Acta Trop., 144, 31-40 .
Organisms: Taenia pisiformis
Protein: T1WGD6
Substrates and products: 2-phospho-D-glycerate <=> phosphoenolpyruvate + H2O; phosphoenolpyruvate + H2O <=> 2-phospho-D-glycerate
KM: 0.6 mM for phosphoenolpyruvate (22°C, pH not specified in the publication); 0.77 mM for 2-phospho-D-glycerate (22°C, pH not specified in the publication)
Specific activity: 11.29 µmol/min/mg (substrate phosphoenolpyruvate, 22°C, pH not specified in the publication); 30.71 µmol/min/mg (substrate 2-phospho-D-glycerate, 22°C, pH not specified in the publication)
Function: physiological function (enzyme can bind to gen, binding is competitively inhibited by epsilon-aminocaproic acid. Plasminogen bound to Eno can be converted into active plasmin using host-derived activators)
Source tissue: metacestode (bladder wall of the metacestode); enzyme is distributed in the periphery of calcareous corpuscles
Post-translational modification: glycoprotein (sequence contains two putative N-linked glycosylation sites at positions 17-NPT-19 and 177-NFT-179)
Subunits: x * 47000, calculated from sequence, x * 66000, SDS-PAGE
pI: 6.8 (calculated from sequence)
Application: medicine (vaccine with the enzyme can produce a 36.4% protection rate in vaccinated rabbits against experimental challenges from Taenia pisiformis eggs)

Ayon-Nunez, D.A.; Fragoso, G.; Espitia, C.; Garcia-Varela, M.; Soberon, X.; Rosas, G.; Laclette, J.P.; Bobes, R.J. Identification and characterization of Taenia solium enolase as a plasminogen-binding protein (2018), Acta Trop., 182, 69-79 .
Organisms: Taenia solium
Protein: V5T827 (isoform EnoA)
Function: physiological function (recombinant enolase EnoA shows a strong plasminogen binding and activating activity in vitro)
Names used: ENOA

Gao, X.; Zheng, C.; Liu, X. Expression, purification, and biological characterization of Anaplasma phagocytophilum enolase (2018), Biosci. Trends, 11, 651-657 .
Organisms: Anaplasma phagocytophilum, Anaplasma phagocytophilum HZ
Protein: eno (Q2GK24) [Anaplasma phagocytophilum, Anaplasma phagocytophilum HZ]
Substrates and products: 2-phospho-D-glycerate -> phosphoenolpyruvate + H2O [Anaplasma phagocytophilum, Anaplasma phagocytophilum HZ]
KM: 6.053 mM for 2-phospho-D-glycerate (pH 7.0, 30°C) [Anaplasma phagocytophilum]
Function: physiological function (recombinant enolase retains its enzymatic activity and binds to human plasminogen. Binding can be significantly reduced in the presence of epsilon-aminocaproic acid. Eno promotes plasminogen to plasmin conversion in the presence of plasminogen activator) [Anaplasma phagocytophilum]
Subunits: x * 72000, SDS-PAGE, recombinant protein with GST-tag [Anaplasma phagocytophilum]
pH optimum: 8 [Anaplasma phagocytophilum]
Temperature optimum: 50 °C [Anaplasma phagocytophilum]
Cloning: expression in Escherichia coli [Anaplasma phagocytophilum]